Pathway figure: Chronic Stress Weakens Connectivity in the Prefrontal Cortex: Architectural and Molecular Changes
Paper: Chronic Stress Weakens Connectivity in the Prefrontal Cortex: Architectural and Molecular Changes. Elizabeth Woo, et al. Chronic Stress (Thousand Oaks). 2021 Jan-Dec;5:24705470211029254. PMC8408896, F6
Automatic matches of the figure's words to Homo sapiens gene names (unchecked): MALAT1, C1QA, C1QB, ITPR1, ITPR3, RYR1, RYR2, RYR3, C1R, CD93, GRIN1, GRIN2A, GRIN2B, GRIN2C, GRIN2D, GRIN3A, GRIN3B

Caption: Proposed model for MOAS and complement signaling with microglia. A consequence and subsequent driver of the exacerbated cAMP-PKA signaling is high levels of cytosolic Ca2+ within the dendritic spine. Calcium levels rise through multiple sources, including the calcium conductance of N-methyl-D-aspartic acid (NMDAR) channels (specifically composed of NR2B subunits) as well as release from internal storage within the smooth endoplasmic reticulum (SER), called the spine apparatus once it extends into the spine. Calcium leaves the SER through calcium channels, specifically IP3R and RyR. Mitochondria have the ability to modulate calcium overload in the dendritic spine. Calcium regulation can be achieved through mitochondrial uptake of Ca2+ as well as direct calcium exchange through mitochondria associated membranes (MAMs) which are regions that connect the SER and the mitochondria. We hypothesize that as mitochondria become calcium overloaded, this leads to mitochondrial dysfunction (e.g. interruption to fission), resulting in a phenotype called “Mitochondria on a string” (MOAS). Within the dendritic shafts of glutamatergic-like pyramidal neurons of layer III of the dlPFC of aged rhesus macaques, we have observed MOAS with pinched “string” regions next to calcium-containing SER. We further propose that MOAS can generate inflammatory signaling molecules, e.g. C1q, that can recruit nearby microglia to phagocytose the ailing spine. It is known that dysfunctional mitochondria can result in elevated reactive oxygen species (ROS) production and generation of inflammatory molecules, such as complement proteins. C1q is a component of the classical pathway of complement signaling. It initiates activation of downstream complement proteins, which can signal to microglia through their receptors. Microglia are equipped with complement receptors (CR1, C1qRp, CR3, CD93, MEGF10), which can recognize complement proteins and initiate phagocytosis of these spines. Consistent with this hypothesis, we have seen the presence of C1q in the aged macaque dlPFC in three separate neuronal compartments (spine head, presynaptic axon terminus, and in the dendritic shaft next to dysmorphic mitochondria-on-a-string “MOAS”). It is important to note that while this model focuses on complement as a downstream signaling molecule to local glia, there are other potential downstream signaling molecules, e.g. phosphatidylserine, caspase 3, that can also lead to pruning by glia.
